Amino group donor (cpd13363) in ModelSEED biochemistry

KEGG C11349

Consumed in:
- 4-Dedimethylamino-4-oxo-anhydrotetracycline + 2 Activated methyl group + Amino group donor <=> Anhydrotetracycline (rxn06915)
- NADPH + O2 + H+ + 4-Dedimethylamine-4-oxo-anhydro-7-Cl-tetracycline + 2 Activated methyl group + Amino group donor <=> H2O + NADP + Chlortetracycline (rxn06916)
- Glucose-1-phosphate + NTP + Activated methyl group + Amino group donor <=> Phosphate + NDP-N-methyl-L-glucosamine (rxn06928)